MNXR202251: reaction in the MetaNetX namespace

Reaction: (9S)-hydroperoxy-(10E,12Z)-octadecadienoate (MNXM1105885) = (10R,11R)-epoxy-(9S)-hydroxy-(12Z)-octadecenoate (MNXM1378696)
Mass and charge balanced.
Compounds:
- (9S)-hydroperoxy-(10E,12Z)-octadecadienoate (MNXM1105885; chebi:60955), C18H31O4, charge -1, SMILES CCCCC/C=C\C=C\[C@H](CCCCCCCC(=O)[O-])OO
- (10R,11R)-epoxy-(9S)-hydroxy-(12Z)-octadecenoate (MNXM1378696; chebi:194243), C18H31O4, charge -1, SMILES CCCCC/C=C\[C@H]1O[C@@H]1[C@@H](O)CCCCCCCC(=O)[O-]

The same reaction in each source database:
- Rhea 75275: (9S)-hydroperoxy-(10E,12Z)-octadecadienoate = (10R,11R)-epoxy-(9S)-hydroxy-(12Z)-octadecenoate
